circadian rhythm and hematopoiesis via ezh2, per1b, cry1a etc. (D. rerio)
GO-CAM causal activity model. Organism: Danio rerio.

Activities in causal order:
1. transcription coactivator activity, enabled by ezh2 [PMID 29447387]
   part of: positive regulation of circadian rhythm [PMID 29447387]
   directly positively regulates (+) step 17 (CLOCK-BMAL transcription complex DNA-binding transcription activator activity, RNA polymerase II-specific) [PMID 29447387]
2. transcription coactivator activity, enabled by ezh2 [PMID 29447387]
   part of: positive regulation of hemopoiesis [PMID 29447387]
   directly positively regulates (+) step 14 (CLOCK-BMAL transcription complex DNA-binding transcription activator activity, RNA polymerase II-specific) [PMID 29447387]
3. transcription coactivator activity, enabled by ezh2 [PMID 29447387]
   part of: positive regulation of hemopoiesis [PMID 29447387]
   directly positively regulates (+) step 11 (CLOCK-BMAL transcription complex DNA-binding transcription activator activity, RNA polymerase II-specific) [PMID 29447387]
4. transcription coregulator activity, enabled by cry1a [PMID 29447387]
   directly negatively regulates (-) step 5 (CLOCK-BMAL transcription complex DNA-binding transcription activator activity, RNA polymerase II-specific)
5. DNA-binding transcription activator activity, RNA polymerase II-specific, enabled by CLOCK-BMAL transcription complex (made of bmal1b, clocka) [PMID 29447387]
   input: ezh2 [PMID 29447387]
   part of: positive regulation of transcription by RNA polymerase II (input ezh2) [PMID 29447387]; circadian regulation of gene expression [PMID 29447387]
   indirectly positively regulates (+) step 6 (ezh2 transcription coregulator activity)
6. transcription coregulator activity, enabled by ezh2 [PMID 29447387]
7. transcription coregulator activity, enabled by nr1d1
   directly negatively regulates (-) step 8 (roraa DNA-binding transcription activator activity, RNA polymerase II-specific)
8. DNA-binding transcription activator activity, RNA polymerase II-specific, enabled by roraa
   input: ezh2
   part of: positive regulation of transcription by RNA polymerase II (input ezh2); circadian regulation of gene expression
   indirectly positively regulates (+) step 9 (ezh2 transcription coregulator activity)
9. transcription coregulator activity, enabled by ezh2
10. transcription corepressor activity, enabled by cry1a [PMID 29447387]
   directly negatively regulates (-) step 11 (CLOCK-BMAL transcription complex DNA-binding transcription activator activity, RNA polymerase II-specific) [PMID 29447387]
11. DNA-binding transcription activator activity, RNA polymerase II-specific, enabled by CLOCK-BMAL transcription complex (made of bmal1b, clocka) [PMID 29447387]
   indirectly positively regulates (+) step 12 (myb DNA-binding transcription factor activity, RNA polymerase II-specific) [PMID 29447387]
12. DNA-binding transcription factor activity, RNA polymerase II-specific, enabled by myb [PMID 27268086]
   part of: hemopoiesis [PMID 29447387]
13. transcription corepressor activity, enabled by cry1a [PMID 29447387]
   directly negatively regulates (-) step 14 (CLOCK-BMAL transcription complex DNA-binding transcription activator activity, RNA polymerase II-specific) [PMID 29447387]
14. DNA-binding transcription activator activity, RNA polymerase II-specific, enabled by CLOCK-BMAL transcription complex (made of bmal1b, clocka) [PMID 29447387]
   indirectly positively regulates (+) step 15 (lck activity) [PMID 29447387]
15. activity of lck [PMID 29447387]
   part of: hemopoiesis [PMID 29447387]
16. transcription corepressor activity, enabled by cry1a [PMID 29447387]
   directly negatively regulates (-) step 17 (CLOCK-BMAL transcription complex DNA-binding transcription activator activity, RNA polymerase II-specific) [PMID 29447387]
17. DNA-binding transcription activator activity, RNA polymerase II-specific, enabled by CLOCK-BMAL transcription complex (made of bmal1b, clocka) [PMID 29447387]
   indirectly positively regulates (+) step 18 (per1b activity) [PMID 29447387]
18. activity of per1b [PMID 29447387]
   is causally upstream of or within circadian rhythm [PMID 29447387]
19. transcription corepressor activity, enabled by cry1a [PMID 29447387]
   directly negatively regulates (-) step 20 (CLOCK-BMAL transcription complex DNA-binding transcription activator activity, RNA polymerase II-specific) [PMID 29447387]
20. DNA-binding transcription activator activity, RNA polymerase II-specific, enabled by CLOCK-BMAL transcription complex (made of bmal1b, clocka) [PMID 29447387]
   indirectly positively regulates (+) step 21 (ezh2 transcription coactivator activity) [PMID 29447387]
21. transcription coactivator activity, enabled by ezh2 [PMID 29447387]

Gene products: bmal1b, clocka, cry1a, ezh2, lck, myb, nr1d1, per1b, roraa